Organism: Homo sapiens

Receptors in cell-cell communication lists:
- [this ligand] (Protocadherin gamma-B1): listed by CellChatDB v2, ConnectomeDB2025; PCDH signalling; cell-cell contact; inferred from the human pair; PMID 35253643, 32694982, 25171406
- PCDHA1 (Protocadherin alpha-1): listed by NicheNet v1; predicted
- PCDHA11 (Protocadherin alpha-11): listed by NicheNet v1; predicted
- PCDHA13 (Protocadherin alpha-13): listed by NicheNet v1; predicted
- PCDHA2 (Protocadherin alpha-2): listed by NicheNet v1; predicted
- PCDHA5 (Protocadherin alpha-5): listed by NicheNet v1; predicted
- PCDHA6 (Protocadherin alpha-6): listed by NicheNet v1; predicted
- PCDHA8 (Protocadherin alpha-8): listed by NicheNet v1; predicted
- PCDHA9 (Protocadherin alpha-9): listed by NicheNet v1; predicted
- PCDHAC2 (Protocadherin alpha-C2): listed by NicheNet v1; predicted

Ligand: PCDHGB1
Protein name: Protocadherin gamma-B1